Adh4 (All-trans-retinol dehydrogenase [NAD(+)] ADH4, Q9QYY9), Mus musculus

Lipid metabolism enzyme curated in SwissLipids (SLP:000000496). Curated reactions: 2.

- NAD+ + 20-hydroxy-(5Z,8Z,11Z,14Z)-eicosatetraenoate => NADH + H+ + 20-oxo-(5Z,8Z,11Z,14Z)-eicosatetraenoate [RHEA:39800]
- 20-oxo-(5Z,8Z,11Z,14Z)-eicosatetraenoate + H2O + NAD+ => 2 H+ + NADH + (5Z,8Z,11Z,14Z)-eicosatetraenedioate [RHEA:39804]